Equation: sitosterol + NADPH + O2 + H(+) = stigmasterol + NADP(+) + 2 H2O
Left side:
- sitosterol: CHEBI:27693; formula C29H50O, charge 0; SMILES CC[C@H](CC[C@@H](C)[C@H]1CC[C@H]2[C@@H]3CC=C4C[C@@H](O)CC[C@]4(C)[C@H]3CC[C@]12C)C(C)C
- NADPH [NADPH(4−)]: CHEBI:57783; formula C21H26N7O17P3, charge -4; SMILES NC(=O)C1=CN([C@@H]2O[C@H](COP(=O)([O-])OP(=O)([O-])OC[C@H]3O[C@@H](n4cnc5c(N)ncnc54)[C@H](OP(=O)([O-])[O-])[C@@H]3O)[C@@H](O)[C@H]2O)C=CC1
- O2 [dioxygen]: CHEBI:15379; formula O2, charge 0; SMILES O=O
- H(+) [hydron]: CHEBI:15378; formula H, charge 1; SMILES [H+]
Right side:
- stigmasterol: CHEBI:28824; formula C29H48O, charge 0; SMILES CC[C@H](/C=C/[C@@H](C)[C@H]1CC[C@H]2[C@@H]3CC=C4C[C@@H](O)CC[C@]4(C)[C@H]3CC[C@]12C)C(C)C
- NADP(+) [NADP(3−)]: CHEBI:58349; formula C21H25N7O17P3, charge -3; SMILES NC(=O)c1ccc[n+]([C@@H]2O[C@H](COP(=O)([O-])OP(=O)([O-])OC[C@H]3O[C@@H](n4cnc5c(N)ncnc54)[C@H](OP(=O)([O-])[O-])[C@@H]3O)[C@@H](O)[C@H]2O)c1
- 2 x H2O [water]: CHEBI:15377; formula H2O, charge 0; SMILES O
Reaction SMILES (left to right): [H][C@@]12C/C=C3/C[C@@H](O)CC[C@]3(C)[C@@]1([H])CC[C@@]1(C)[C@@]2([H])CC[C@]1([H])[C@H](C)CC[C@@H](CC)C(C)C.NC(=O)C1=CN([C@@H]2O[C@H](COP(=O)([O-])OP(=O)([O-])OC[C@H]3O[C@@H](N4C=NC5=C4N=CN=C5N)[C@H](OP(=O)([O-])[O-])[C@@H]3O)[C@@H](O)[C@H]2O)C=CC1.O=O.[H+]>>[H][C@@]12C/C=C3/C[C@@H](O)CC[C@]3(C)[C@@]1([H])CC[C@@]1(C)[C@@]2([H])CC[C@]1([H])[C@H](C)/C=C/[C@@H](CC)C(C)C.NC(=O)C1=CC=C[N+]([C@@H]2O[C@H](COP(=O)([O-])OP(=O)([O-])OC[C@H]3O[C@@H](N4C=NC5=C4N=CN=C5N)[C@H](OP(=O)([O-])[O-])[C@@H]3O)[C@@H](O)[C@H]2O)=C1.[H]O[H].[H]O[H]
Status: approved, chemically balanced.

Literature: PMID:16531502

Enzyme classification: EC 1.14.19.41, sterol 22-desaturase
Gene Ontology function: GO:0000249 C-22 sterol desaturase (NADPH) activity
Cross-references: MetaCyc RXN-4243; KEGG R07489
Rhea entry RHEA:46576.
